Dimethylallyl diphosphate biosynthesis in Escherichia coli O6:H1 (strain CFT073 / ATCC 700928 / UPEC)

Class: Isoprenoid biosynthesis

Sub-pathway: dimethylallyl diphosphate from (2E)-4-hydroxy-3-methylbutenyl diphosphate
Step 1 of 1: 4-hydroxy-3-methylbut-2-enyl diphosphate reductase, gene ispH (c0033), UniProt P62624, EC 1.17.7.4
  isopentenyl diphosphate + 2 oxidized [2Fe-2S]-[ferredoxin] + H2O = (2E)-4-hydroxy-3-methylbut-2-enyl diphosphate + 2 reduced [2Fe-2S]-[ferredoxin] + 2 H(+) [RHEA:24488]
  dimethylallyl diphosphate + 2 oxidized [2Fe-2S]-[ferredoxin] + H2O = (2E)-4-hydroxy-3-methylbut-2-enyl diphosphate + 2 reduced [2Fe-2S]-[ferredoxin] + 2 H(+) [RHEA:24825]
  Cofactors: [4Fe-4S] cluster
  Evidence for the pathway: by sequence model

Sub-pathway: dimethylallyl diphosphate from isopentenyl diphosphate
Step 1 of 1: Isopentenyl-diphosphate Delta-isomerase, gene idi (c3467), UniProt Q8FE75, EC 5.3.3.2
  isopentenyl diphosphate = dimethylallyl diphosphate [RHEA:23284]
  Cofactors: Mg(2+), Mn(2+)
  Location: Cytoplasm
  Function: Catalyzes the 1,3-allylic rearrangement of the homoallylic substrate isopentenyl (IPP) to its highly electrophilic allylic isomer, dimethylallyl diphosphate (DMAPP).
  Evidence for the pathway: by sequence model
